Azatadine H1 Antihistamine Smooth Muscle Relaxation Action Pathway (SMP0174894, PW176580)

Organism: Homo sapiens
Category: Metabolite Pathway / Drug Action

Description
Azatadine is an H1 antihistamine used to treat insomnia and allergy symptoms such as hay fever and hives. H1-antihistamines interfere with the agonist action of histamine at the H1 receptor and are administered to attenuate inflammatory process in order to treat conditions such as allergic rhinitis, allergic conjunctivitis, and urticaria. H1-antihistamines act on H1 receptors in T-cells to inhibit the immune response, in blood vessels to constrict dilated blood vessels, and in smooth muscles of lungs and intestines to relax those muscles. Allergies causes blood vessel dilation which causes swelling (edema) and fluid leakage. Azatadine also inhibits the H1 histamine receptor on bronchiole smooth muscle myocytes. This normally activates the Gq signalling cascade which activates phospholipase C which catalyzes the production of Inositol 1,4,5-trisphosphate (IP3) and Diacylglycerol (DAG). Because of the inhibition, IP3 doesn't activate the release of calcium from the sarcoplasmic reticulum, and DAG doesn't activate the release of calcium into the cytosol of the endothelial cell. This causes a low concentration of calcium in the cytosol, and it, therefore, cannot bind to calmodulin.Calcium bound calmodulin is required for the activation of myosin light chain kinase. This prevents the phosphorylation of myosin light chain 3, causing an accumulation of myosin light chain 3. This causes muscle relaxation, opening up the bronchioles in the lungs, making breathing easier.

Proteins
Protein kinase C alpha type (PRKCA, P17252); Myosin light chain kinase, smooth muscle (MYLK, Q15746); Histamine H1 receptor (HRH1, P35367); Voltage-dependent P/Q-type calcium channel subunit alpha-1A (CACNA1A, O00555); Voltage-dependent L-type calcium channel subunit beta-1 (CACNB1, Q02641); Voltage-dependent calcium channel subunit alpha-2/delta-2 (CACNA2D2, Q9NY47); Inositol 1,4,5-trisphosphate receptor type 1 (ITPR1, Q14643); Myosin light chain 3 (MYL3, P08590); Calmodulin-1 (CALM1, P0DP23); Phospholipase; Calmodulin; Kinase

Genes in the diagram
GNAQ, PLCB1, PPP1CB

Compounds and other labels in the diagram
Azatadine; Calcium; diacylglycerol; Histamine; Inhibition; Inositol 1,4,5-trisphosphate; Magnesium; Manganese; Phosphatidylinositol 4,5-bisphosphate; Protein

References
PMID 29126136, PMID 17139284, PMID 17016423, PMID 6387510, PMID 6385987, PMID 7925473, PMID 12508121, PMID 3417683, PMID 3357795, PMID 2789520, PMID 11118617, PMID 10760467, PMID 9628581, PMID 10198165, PMID 8575746, PMID 9160829